Curated chemical-gene interactions, Comparative Toxicogenomics Database
Organism: Saimiri sciureus

Interactions in context:
- [the compound co-treated with 1-Methyl-4-phenyl-1,2,3,6-tetrahydropyridine] results in increased activity of OPRM1 protein (PMID 15802193)

Compound: Levodopa (MeSH D007980)
